Organism: Schizosaccharomyces pombe
Source: Gene Ontology annotations (PomBase)

Targets (1):
- myo1 (SPBC146.13c), myosin I myo1: target of enzyme regulator activity, physical interaction, PMID 21693583

Protein: cam2
Regulator gene: SPAC29A4.05, myosin I light chain Cam2
